SEED subsystem: Toxin-antitoxin systems (other than RelBE and MazEF)

Systems consisting of a stable toxin and a small, labile antitoxin. Under unfavorable conditions, the antitoxin is degraded, leading to activation of the toxin and resulting in growth arrest, possibly also in bacterial programmed cell death.